MNXR136864: hydroxyacyl-coa dehydrogenase (c18:1(c9))

Reaction: cis-3-hydroxyoctadec-9-enoyl-coa + NAD(+) = cis-3-oxooctadec-9-enoyl-coa + NADH
Not balanced or not checked.
Compounds:
- cis-3-hydroxyoctadec-9-enoyl-coa (MNXM10990; seedM:cpd16633)
- NAD(+) (MNXM8; chebi:57540), C21H26N7O14P2, charge -1, SMILES NC(=O)C1=CC=C[N+]([C@@H]2O[C@H](COP(=O)([O-])OP(=O)([O-])OC[C@H]3O[C@@H](N4C=NC5=C4N=CN=C5N)[C@H](O)[C@@H]3O)[C@@H](O)[C@H]2O)=C1
- cis-3-oxooctadec-9-enoyl-coa (MNXM10996; seedM:cpd16635)
- NADH (MNXM10; chebi:57945), C21H27N7O14P2, charge -2, SMILES NC(=O)C1=CN([C@@H]2O[C@H](COP(=O)([O-])OP(=O)([O-])OC[C@H]3O[C@@H](N4C=NC5=C4N=CN=C5N)[C@H](O)[C@@H]3O)[C@@H](O)[C@H]2O)C=CC1

The same reaction in each source database:
- ModelSEED rxn12279 (hydroxyacyl-coa dehydrogenase (c18:1(c9)); C18:1(C9)-3HYDROXYCOA-DEHYDROGENASE-RXN): NAD + cis-3-hydroxyoctadec-9-enoyl-coa = NADH + cis-3-oxooctadec-9-enoyl-coa
